BCOR complex

Organism: Homo sapiens

Subunits:
BCL-6 corepressor (BCOR, UniProt Q6W2J9). Transcriptional corepressor. May specifically inhibit gene expression when recruited to promoter regions by sequence-specific DNA-binding proteins such as BCL6 and MLLT3. This repression may be mediated at least in part by histone deacetylase activities which can associate with this corepressor. Involved in the repression of TFAP2A; impairs binding of BCL6 and KDM2B to TFAP2A promoter regions. Via repression of TFAP2A acts as a negative regulator of osteo-dentiogenic capacity in adult stem cells; the function implies inhibition of methylation on histone H3 'Lys-4' (H3K4me3) and 'Lys-36' (H3K36me2).
Lysine-specific demethylase 2B (KDM2B, UniProt Q8NHM5), EC 1.14.11.27. Histone demethylase that demethylates 'Lys-4' and 'Lys-36' of histone H3, thereby playing a central role in histone code. Preferentially demethylates trimethylated H3 'Lys-4' and dimethylated H3 'Lys-36' residue while it has weak or no activity for mono- and tri-methylated H3 'Lys-36'. Preferentially binds the transcribed region of ribosomal RNA and represses the transcription of ribosomal RNA genes which inhibits cell growth and proliferation. May also serve as a substrate-recognition component of the SCF (SKP1-CUL1-F-box protein)-type E3 ubiquitin ligase complex.
Heat shock cognate 71 kDa protein (HSPA8, UniProt P11142). Acts as a repressor of transcriptional activation. Inhibits the transcriptional coactivator activity of CITED1 on Smad-mediated transcription. Chaperone. Component of the PRP19-CDC5L complex that forms an integral part of the spliceosome and is required for activating pre-mRNA splicing. May have a scaffolding role in the spliceosome assembly as it contacts all other components of the core complex. Binds bacterial lipopolysaccharide (LPS) et mediates LPS-induced inflammatory response, including TNF secretion by monocytes. Participates in the ER-associated degradation (ERAD) quality control pathway in conjunction with J domain-containing co-chaperones and the E3 ligase CHIP.
Polycomb group RING finger protein 1 (PCGF1, UniProt Q9BSM1). Component of the Polycomb group (PcG) multiprotein BCOR complex, a complex required to maintain the transcriptionally repressive state of some genes, such as BCL6 and the cyclin-dependent kinase inhibitor, CDKN1A. Transcriptional repressor that may be targeted to the DNA by BCL6; this transcription repressor activity may be related to PKC signaling pathway. Represses CDKN1A expression by binding to its promoter, and this repression is dependent on the retinoic acid response element (RARE element). Promotes cell cycle progression and enhances cell proliferation as well. May have a positive role in tumor cell growth by down-regulating CDKN1A. Component of a Polycomb group (PcG) multiprotein PRC1-like complex, a complex class required to maintain the transcriptionally repressive state of many genes, including Hox genes, throughout development. PcG PRC1 complex acts via chromatin remodeling and modification of histones; it mediates monoubiquitination of histone H2A 'Lys-119', rendering chromatin heritably changed in its expressibility.
E3 ubiquitin-protein ligase RING1 (RING1, UniProt Q06587), EC 6.3.2.-. Constitutes one of the E3 ubiquitin-protein ligases that mediate monoubiquitination of 'Lys-119' of histone H2A, thereby playing a central role in histone code and gene regulation. H2A 'Lys-119' ubiquitination gives a specific tag for epigenetic transcriptional repression and participates in X chromosome inactivation of female mammals. Essential component of a Polycomb group (PcG) multiprotein PRC1-like complex, a complex class required to maintain the transcriptionally repressive state of many genes, including Hox genes, throughout development. PcG PRC1 complex acts via chromatin remodeling and modification of histones, rendering chromatin heritably changed in its expressibility. Compared to RNF2/RING2, it does not have the main E3 ubiquitin ligase activity on histone H2A, and it may rather act as a modulator of RNF2/RING2 activity.
E3 ubiquitin-protein ligase RING2 (RNF2, UniProt Q99496), EC 6.3.2.-. E3 ubiquitin-protein ligase that mediates monoubiquitination of 'Lys-119' of histone H2A, thereby playing a central role in histone code and gene regulation. H2A 'Lys-119' ubiquitination gives a specific tag for epigenetic transcriptional repression and participates in X chromosome inactivation of female mammals. May be involved in the initiation of both imprinted and random X inactivation. Essential component of the Polycomb group (PcG) multiprotein PRC1 complex, a complex required to maintain the transcriptionally repressive state of many genes, including Hox genes, throughout development. PcG PRC1 complex act via chromatin remodeling and modification of histones, rendering chromatin heritably changed in its expressibility. E3 ubiquitin- protein ligase activity is enhanced by BMI1/PCGF4. Acts as the main E3 ubiquitin ligase on histone H2A of the PRC1 complex, while RING1 may rather act as a modulator of RNF2/RING2 activity
RING1 and YY1-binding protein (RYBP, UniProt Q8N488). Inhibits ubiquitination and subsequent degradation of TP53, and thereby plays a role in regulating transcription of TP53 target genes. May be implicated in the regulation of the transcription as a repressor of the transcriptional activity of E4TF1. May bind to DNA. Promotes apoptosis.
S-phase kinase-associated protein 1 (SKP1, UniProt P63208). Essential component of the SCF (SKP1-CUL1-F-box protein) ubiquitin ligase complex, which mediates the ubiquitination of proteins involved in cell cycle progression, signal transduction and transcription. In the SCF complex, serves as an adapter that links the F-box protein to CUL1. The functional specificity of the SCF complex depends on the F-box protein as substrate recognition component. SCF(BTRC) and SCF(FBXW11) direct ubiquitination of CTNNB1 and participate in Wnt signaling. SCF(FBXW11) directs ubiquitination of phosphorylated NFKBIA. SCF(BTRC) directs ubiquitination of NFKBIB, NFKBIE, ATF4, SMAD3, SMAD4, CDC25A, FBXO5 and probably NFKB2. SCF(SKP2) directs ubiquitination of phosphorylated CDKN1B/p27kip and is involved in regulation of G1/S transition. SCF(SKP2) directs ubiquitination of ORC1, CDT1, RBL2, ELF4, CDKN1A, RAG2, FOXO1A, and probably MYC and TAL1. SCF(FBXW7) directs ubiquitination of cyclin E, NOTCH1 released notch intracellular domain (NICD), and probably PSEN1. SCF(FBXW2) directs ubiquitination of GCM1. SCF(FBXO32) directs ubiquitination of MYOD1. SCF(FBXO7) directs ubiquitination of BIRC2 and DLGAP5. SCF(FBXO33) directs ubiquitination of YBX1. SCF(FBXO11) directs ubiquitination of BCL6 and DTL but does not seem to direct ubiquitination of TP53. SCF(BTRC) mediates the ubiquitination of NFKBIA at 'Lys-21' and 'Lys-22'; the degradation frees the associated NFKB1-RELA dimer to translocate into the nucleus and to activate transcription. SCF(CCNF) directs ubiquitination of CCP110. SCF(FBXL3) and SCF(FBXL21) direct ubiquitination of CRY1 and CRY2. SCF(FBXO9) direct ubiquitination of TTI1 and TELO2. SCF(FBXO10) direct ubiquitination of BCL2.